# tRNA-dihydrouridine20 synthase [NAD(P)+]
EC 1.3.1.91
Class: Oxidoreductases > Acting on the CH-CH group of donors > With NAD+ or NADP+ as acceptor
Systematic name: tRNA-5,6-dihydrouracil20:NAD(P)+ oxidoreductase
Also called: Dus2p; tRNA-dihydrouridine synthase 2

## Reaction
- 5,6-dihydrouracil20 in tRNA + NAD(P)+ = uracil20 in tRNA + NAD(P)H + H+

## Substrates
- 5,6-dihydrouracil20 in tRNA; NAD+; NADP+

## Products
- uracil20 in tRNA; NADH; NADPH; H+

## Comment
- A flavoenzyme [3]. The enzyme specifically modifies uracil20 in tRNA.

## Orthologs
- tRNA-dihydrouridine synthase 2 (DUS2, K05543): human DUS2; budding yeast SMM1; Arabidopsis AT3G49640

## History
- EC 1.3.1.91 created 2011

## References
- Xing F et al. The specificities of four yeast dihydrouridine synthases for cytoplasmic tRNAs. J Biol Chem 279:17850-60 (2004) PMID:14970222
- Xing F et al. A conserved family of Saccharomyces cerevisiae synthases effects dihydrouridine modification of tRNA. RNA 8:370-81 (2002) PMID:12003496
- Rider LW et al. Mechanism of dihydrouridine synthase 2 from yeast and the importance of modifications for efficient tRNA reduction. J Biol Chem 284:10324-33 (2009) PMID:19139092
- Kato T et al. A novel human tRNA-dihydrouridine synthase involved in pulmonary carcinogenesis. Cancer Res 65:5638-46 (2005) PMID:15994936
